# V1B receptor
Class: G protein-coupled receptor
Family: Vasopressin and oxytocin receptors
Genes: human AVPR1B; mouse Avpr1b; rat Avpr1b

Ligands:
Endogenous: oxytocin [OXT|Oxt|Oxt] (agonist, full agonist; pKi 5.7-7.0; human; PMID 9884074, 9322919, 9459574, 9264324, 16158071)
Endogenous: vasopressin [AVP|Avp|Avp] (agonist, full agonist; pKi 9.9; rat; PMID 9264324)
Endogenous: vasopressin [AVP|Avp|Avp] (agonist, full agonist; pKi 9.0-9.5; human; PMID 9884074, 10780976, 9322919, 12446593, 9459574, 15084136, 9264324, 9864265, 10519430, 16158071)
Approved drug: desmopressin (agonist, full agonist; pKi 7.7-8.2; human; PMID 10780976, 9322919, 15084136, 9264324)
Approved drug: desmopressin (agonist, partial agonist; pKi 8.0; rat; PMID 9264324)
Approved drug: atosiban (antagonist; pKi 6.2-6.6; human; PMID 12660315, 14722330)
LVP [AVP] (agonist, full agonist; pKi 8.5; human; PMID 9322919)
[3H]AVP (human, mouse, rat) (agonist, full agonist; pKd 8.6-9.6; human; PMID 9884074, 9322919, 12446593, 9459574, 9264324)
[3H]OT (human, mouse, rat) (agonist, full agonist; pKd 5.8; human; PMID 9322919)
[3H]d[Cha4]AVP (agonist, full agonist; pKd 8.9; human; PMID 12446593)
[Val4]AVP (agonist, full agonist; pKi 9.0; human; PMID 12446593)
arginine vasotocin (agonist, full agonist; pKi 8.0; human; PMID 9322919)
dAVP (agonist, full agonist; pKi 8.2-9.4; human; PMID 9884074, 12446593, 15084136)
dVDAVP (agonist, full agonist; pKi 7.6-9.0; human; PMID 9322919, 12446593)
d[D-Pal2]AVP (agonist, full agonist; pKi 7.3-7.9; human; PMID 9322919, 12446593, 1649739)
d[D-Phe2]AVP (agonist, full agonist; pKi 9.3; human; PMID 12446593)
d[Cha4,Dab8]VP (agonist, full agonist; pKi 9.1; rat; PMID 17300166)
d[Cha4]AVP (agonist, full agonist, selective; pKi 9.0-9.7; human; PMID 12446593, 16158071)
d[Cha4]LVP (agonist, full agonist; pKi 8.7; rat; PMID 17300166)
d[Leu4,Dap8]VP (agonist, full agonist; pKi 9.4; rat; PMID 17300166)
d[Leu4Lys8]VP (agonist, full agonist, selective; pKi 9.8; rat; PMID 17495006)
d[Leu4]AVP (agonist, full agonist; pKi 9.3; human; PMID 15084136)
OH-LVA (antagonist; pKi 8.7; human; PMID 9322919)
YM 218 (antagonist; pKi 4.6; human; PMID 15661579)
YM 471 (antagonist; pKi 4.8; human; PMID 11429400)
[3H]nelivaptan (antagonist; human)
[Phaa1,D-Tyr(Et)2,Lys6,des-Gly9]AVP (antagonist; pKi 7.5; human; PMID 9322919)
[Phaa1,D-Tyr(Et)2,Val4,Lys6,Tyr-NH28,des-Gly9]AVP (antagonist; pKi 6.1; human; PMID 9322919)
[Phaa1,D-Tyr(Me)2,Arg6,Tyr-NH29]AVP (antagonist; pKi 8.0; human; PMID 9322919)
[Phaa1,D-Tyr2,Val4,Arg6,Arg-NH29]AVP (antagonist; pKi 7.8; human; PMID 9322919)
[tBaa1,D-Tyr(Et)2,Val4,Lys6,Arg-NH28,des-Gly9]AVP (antagonist; pKi 6.4; human; PMID 9322919)
d(CH2)5[D-Ile2,Ile4,Ala-NH29]AVP (antagonist; pKi 6.2; human; PMID 9322919)
d(CH2)5[D-Ile2,Ile4,Ala-NH2]AVP (antagonist; pKi 6.3; human; PMID 9322919)
d(CH2)5[Tyr(Et)2,Val4,des-Gly9]AVP (antagonist; pKi 5.7; human; PMID 9884074)
d(CH2)5[Tyr(Me)2,Thr4,Phe(3I,4N3)-NH29]OVT (antagonist; pKi 5.2; human; PMID 11337500)
d(CH2)5[Tyr(Me)2,Thr4,Tyr-NH29]OVT (antagonist; pKi 5.0; human; PMID 9322919)
d(CH2)5[Tyr(Me)2,Thr4]OVT (antagonist; pKi 4.5; human; PMID 9322919)
d(CH2)5[Tyr(Me)2]AVP (antagonist; pKi 6.4-7.0; human; PMID 9884074, 9322919, 9459574, 9264324)
d[Pen1,Tyr(Me)2]AVP (antagonist; pKi 8.2; human; PMID 9884074)
mozavaptan (antagonist; pKi 4.8; human; PMID 9322919)
nelivaptan (antagonist; pKi 8.4-9.3; human; PMID 11861823, 16158071)
relcovaptan (antagonist; pKi 6.3-7.3; human; PMID 9884074, 9322919, 11429400, 16158071)
satavaptan (antagonist; pKi 4.3; human; PMID 11429400)

Rank order of potency: vasopressin > oxytocin (Human)
Rank order of potency: vasopressin > oxytocin (Mouse)
Rank order of potency: vasopressin > oxytocin (Rat)